Pathway figure: Mechanism of action of anti-VEGF/VEGFR drugs
Paper: Clinical development of targeted and immune based anti-cancer therapies. N. A. Seebacher, et al. J Exp Clin Cancer Res. 2019;38:156. PMC6460662, F2
Automatic matches of the figure's words to Homo sapiens gene names (unchecked): VEGFA, PIGF, KDR

Caption: Mechanism of action of anti-VEGF/VEGFR drugs. Due to activation of VEGF signaling pathways in various cancers, several anti-cancer drugs have been developed to target the VEGF pathway. Aflibercept is a peptide-antibody directed at PIGF and VEGFA, while bevacizumab is a mAb specific for VEGFA. Ramucirumab is a mAb that targets the VEGFA receptor (VEGFR2). On the other hand, sorafenib is a tyrosine kinase inhibitor for VEGFR, primarily VEGFR2. Each of these drugs prevent oncogenic signaling by VEGF overexpression
